Proposed mechanisms mediating the effect of the (pro)renin receptor (PRR) in metanephric kidney development
(Pro)renin Receptor in Kidney Development and Disease. Renfang Song, et al. Int J Nephrol. 2011;2011:247048. PMC3132641, Figure 3

Proposed mechanisms mediating the effect of the (pro)renin receptor (PRR) in metanephric kidney development. (a): PRR interacts with Wnt receptor frizzled (Fz) to regulate polarization and intercalation of collecting duct (CD) cells via planar cell polarity (PCP)/convergent extension (CE) Wnt signaling pathway [, , ]. (b): PRR may regulate UB branching by (1) inhibiting c-kit transcription via promyelocytic zinc finger transcription factor (PLZF) [, , ] (2) induction of Erk1/2, PI3K/Akt or epidermal growth factor receptor (EGFR) phosphorylation [, , , , –], and (3) interaction with LRP5/6 Wnt coreceptor leading to activation of β-catenin and Ret gene expression [, , ]. (c): PRR interacts with LRP5/6 and V-ATPase to form a complex at the plasma membrane. Following endocytosis, V-ATPase generates a gradient of H+ ions that is essential for LRP5/6 phosphorylation and activation of β-catenin []. V-ATPase stimulates Notch signaling []. Notch acts to define the podocyte and proximal tubular cell fates [] and regulates differentiation of the CD cells [].

Possible Homo sapiens genes, matched automatically to the figure's text: LRP5, CTNNB1, EGFR, RET, SELL
